Pathway figure: Melatonin synthesis pathway
Paper: Melatonin as a Mediator of the Gut Microbiota–Host Interaction: Implications for Health and Disease. María-Ángeles Bonmatí-Carrión, et al. Antioxidants (Basel). 2024 Jan;13(1). PMC10812647, F2

Caption: Melatonin synthesis pathway. Arrows mean the direction of the synthesis pathway
